Automatic matches of the figure's words to Homo sapiens gene names (unchecked): THBS1, HDAC2, HAVCR2, HMGB1, PF4, MAVS, FYN, PRF1, GZMB, IFNAR1, IFNAR2, TNFRSF10A, PTPN11, KIR2DL4, KIR2DL1, HLA-C, HLA-E, MAP2K1, PAK1, PLCG1, RFFL, STX4, STK4, GSK3B

Caption: Signaling pathways of NK cell-mediated cytotoxicity and apoptosis. The black arrow indicates positive regulation, and the red inhibitory arrow indicates negative regulation. The genes obtained from RNA-seq analysis are shown on a pink background, including GZMB, PRF1, and FYN, which mainly mediate cytotoxicity through the perforin–granzyme pathway in the LTBI state, and TNFSF10, TNFRSF10A, IFNR1, and IFNR2, which mainly mediate cytotoxicity through the death receptor pathway in the ATB state. The proteins obtained from the LC-MS/MS analysis are shown in a blue background and include HAVCR2, THBS1, PF4, HMGB1, MAVS, and HDAC2, which regulate the production of tumor necrosis factor in the LTBI state, and STX4, GSK3B, RFFL, and STK4, which are involved in the regulation of cytotoxicity mediated by extrinsic apoptosis in the ATB state. The genes that inhibit cytotoxicity obtained from RNA-seq analysis are shown on a gray background, including KIR2DL1, KIR2DL4, HLA_B, HLA_E, HLA_C, and PTPN11, which inhibit cytotoxicity and apoptosis in the LTBI state
Paper: Transcriptomic and proteomic signatures of host NK cells delineate distinct immune states across tuberculosis infection statuses. Han Zhang, et al. Front Immunol. 2025;16(NA). PMC12206628, F6
Pathway figure: Signaling pathways of NK cell-mediated cytotoxicity and apoptosis
